D-xylose degradation I

Organism: Escherichia coli K-12 MG1655
Source: EcoCyc 27.1

Steps:
1. α-D-xylopyranose <=> α-D-xylulofuranose (EC 5.3.1.5; XYLISOM-RXN)
   enzyme: xylose isomerase, encoded by xylA (b3565); cofactors: Mg2+, Mn2+; activated by Co2+; Km β-D-glucopyranose 500000 µM, α-D-xylopyranose 3100 µM, α-D-xylopyranose 10000 µM; kcat α-D-xylopyranose 5 /s; evidence: experimental, PMID 16878542, 6344793, 6327696, 2405386, 1409543, 19235507. Note: The enzyme is also able to convert D-glucose to D-fructose under certain non-physiological conditions; the KM for glucose is 0.5 M [PMID 6344793].
2. D-xylulose + ATP => H+ + D-xylulose 5-phosphate + ADP (EC 2.7.1.17; XYLULOKIN-RXN)
   enzyme: xylulokinase, encoded by xylB (b3564); cofactors: Mg2+; inhibited by 5-fluoro-xylulose (competitive), AMPPNP (competitive); Km D-ribulose 14000 µM, ATP 150 µM, D-xylulose 290 µM; kcat D-ribulose 235 /s, D-xylulose 255 /s; evidence: experimental, PMID 17123542, 14597191. Note: D-xylulose is strongly preferred over alternative substrates; the catalytic efficiency with substrates such as D-ribulose and D-arabitol is 50- to 1300-fold lower [PMID 17123542].

Genes (2): xylA, xylB

Identifier: XYLCAT-PWY
Synonyms: D-xylose catabolism
Pathway class: Xylose Degradation
Linked pathways: a D-xylopyranose -> ATP [in] + H2O [in] + D-xylose [out] => ADP [in] + phosphate [in] + H+ [in] + D-xylose [in] -> H+ [out] + D-xylose [out] <=> H+ [in] + D-xylose [in]; α-D-xylopyranose -> D-xylose:H+ symporter -> xylose ABC transporter; D-xylulose 5-phosphate -> pentose phosphate pathway (non-oxidative branch) I
Evidence: experimental
References: PMID 4908641

Summary:
D-xylose, which can serve as a total source of carbon and energy for ECOLI, enters the cell either through a low-affinity, proton-motive force-driven or a high-affinity, ATP-driven (ABC) transport system, so it is not phosphorylated during entry. Once inside the cell, an isomerase converts it to D-xylulose and subsequently a kinase converts it to D-xylulose 5-phosphate, an intermediate of the pentose phosphate pathway. Hence it flows through the pathways of central metabolism to satisfy the cell's need for precursor metabolites, reducing power, and metabolic energy.

Review: Mayer, C. and W. Boos, Hexose/Pentose and Hexitol/Pentitol Metabolism. EcoSal Module 3.4.1
